Drug: Ketophenylbutazone (JAN)
KEGG drug D01567
Also called: Kebuzone (INN)

[Properties]
- Formula: C19H18N2O3
- Exact mass: 322.1317
- Mol weight: 322.36

[Efficacy]
- Anti-inflammatory

[Class]
- Anti-inflammatory
- DG01504  Nonsteroidal anti-inflammatory drug (NSAID)
- DG01947  Anti-inflammatory drug, pyrazolone
- DG01949  Anti-inflammatory drug, phenylbutazone

[Classification]
- Anatomical Therapeutic Chemical (ATC) classification > M MUSCULO-SKELETAL SYSTEM > M01 ANTIINFLAMMATORY AND ANTIRHEUMATIC PRODUCTS > M01A ANTIINFLAMMATORY AND ANTIRHEUMATIC PRODUCTS, NON-STEROIDS > M01AA Butylpyrazolidines > M01AA06 Kebuzone
- Drug groups > Anti-inflammatory > DG01504  Nonsteroidal anti-inflammatory drug (NSAID) > DG01947  Anti-inflammatory drug, pyrazolone > DG01949  Anti-inflammatory drug, phenylbutazone

[Comment]
- Pyrazolone derivative, phenylbutazone type
- ATC code: M01AA06

[Cross-references]
- CAS: 853-34-9
- PubChem: 7848630
- ChEBI: 31749
- LigandBox: D01567
- NIKKAJI: J3.339A
